Organism: Rickettsia africae (strain ESF-5)

Member: Phosphatidylglycerol--prolipoprotein diacylglyceryl transferase, gene lgt (RAF_ORF0066), UniProt C3PM81, EC 2.5.1.145
  L-cysteinyl-[prolipoprotein] + a 1,2-diacyl-sn-glycero-3-phospho-(1'-sn-glycerol) = an S-1,2-diacyl-sn-glyceryl-L-cysteinyl-[prolipoprotein] + sn-glycerol 1-phosphate + H(+) [RHEA:56712]
  Location: Cell inner membrane; Multi-pass membrane protein
  Evidence for the pathway: by sequence model

Pathway: lipoprotein biosynthesis (diacylglyceryl transfer) (protein modification) in Rickettsia africae (strain ESF-5).
